MNXR182063: quinone reductase

Reaction: NADH + menaquinone-13 + H(+) = menaquinol-13 + NAD(+)
Mass and charge balanced.
Compounds:
- NADH (MNXM10; chebi:57945), C21H27N7O14P2, charge -2, SMILES NC(=O)C1=CN([C@@H]2O[C@H](COP(=O)([O-])OP(=O)([O-])OC[C@H]3O[C@@H](N4C=NC5=C4N=CN=C5N)[C@H](O)[C@@H]3O)[C@@H](O)[C@H]2O)C=CC1
- menaquinone-13 (MNXM19279; metacycM:CPD-9721), C76H112O2, charge 0, SMILES CC(C)=CCC/C(C)=C/CC/C(C)=C/CC/C(C)=C/CC/C(C)=C/CC/C(C)=C/CC/C(C)=C/CC/C(C)=C/CC/C(C)=C/CC/C(C)=C/CC/C(C)=C/CC/C(C)=C/CC/C(C)=C/CC1=C(C)C(=O)C2=C(C=CC=C2)C1=O
- H(+) (MNXM1; mnx:PROTON), H, charge 1, SMILES [H+]
- menaquinol-13 (MNXM12232; chebi:84552), C76H114O2, charge 0, SMILES CC(C)=CCC/C(C)=C/CC/C(C)=C/CC/C(C)=C/CC/C(C)=C/CC/C(C)=C/CC/C(C)=C/CC/C(C)=C/CC/C(C)=C/CC/C(C)=C/CC/C(C)=C/CC/C(C)=C/CC/C(C)=C/CC1=C(C)C(O)=C2C=CC=CC2=C1O
- NAD(+) (MNXM8; chebi:57540), C21H26N7O14P2, charge -1, SMILES NC(=O)C1=CC=C[N+]([C@@H]2O[C@H](COP(=O)([O-])OP(=O)([O-])OC[C@H]3O[C@@H](N4C=NC5=C4N=CN=C5N)[C@H](O)[C@@H]3O)[C@@H](O)[C@H]2O)=C1
EC numbers: 1.6.5.2 (NAD(P)H dehydrogenase (quinone))

The same reaction in each source database:
- ModelSEED rxn36823 (quinone reductase; DT-diaphorase; NAD(P)H dehydrogenase; NAD(P)H dehydrogenase (quinone); NAD(P)H menadione reductase; NAD(P)H-quinone dehydrogenase; NAD(P)H-quinone oxidoreductase; NAD(P)H2 dehydrogenase (quinone); NAD(P)H: (quinone-acceptor)oxidoreductase; NAD(P)H: menadione oxidoreductase; NAD(P)H:(quinone-acceptor) oxidoreductase; NAD(P)H:quinone oxidoreductase; NADH-menadione reductase; NQO1; NQOR-RXN.c.metaexp.CPD-12130_CPD-9721_NAD_NADH; QR1; dehydrogenase, reduced nicotinamide adenine dinucleotide (phosphate, quinone); diaphorase; flavoprotein NAD(P)H-quinone reductase; menadione oxidoreductase; menadione reductase; naphthoquinone reductase; p-benzoquinone reductase; phylloquinone reductase; reduced NAD(P)H dehydrogenase; reduced nicotinamide-adenine dinucleotide (phosphate) dehydrogenase; viologen accepting pyridine nucleotide oxidoreductase; vitamin K reductase; vitamin-K reductase): NADH + H+ + MK-13 = NAD + MKH2-13
- ModelSEED rxn36901 (quinone reductase; DT-diaphorase; NAD(P)H dehydrogenase; NAD(P)H dehydrogenase (quinone); NAD(P)H menadione reductase; NAD(P)H-quinone dehydrogenase; NAD(P)H-quinone oxidoreductase; NAD(P)H2 dehydrogenase (quinone); NAD(P)H: (quinone-acceptor)oxidoreductase; NAD(P)H: menadione oxidoreductase; NAD(P)H:(quinone-acceptor) oxidoreductase; NAD(P)H:quinone oxidoreductase; NADH-menadione reductase; NQO1; NQOR-RXN.d.metaexp.CPD-12130_CPD-9721_NAD_NADH; QR1; dehydrogenase, reduced nicotinamide adenine dinucleotide (phosphate, quinone); diaphorase; flavoprotein NAD(P)H-quinone reductase; menadione oxidoreductase; menadione reductase; naphthoquinone reductase; p-benzoquinone reductase; phylloquinone reductase; reduced NAD(P)H dehydrogenase; reduced nicotinamide-adenine dinucleotide (phosphate) dehydrogenase; viologen accepting pyridine nucleotide oxidoreductase; vitamin K reductase; vitamin-K reductase): NADH + H+ + MK-13 = NAD + MKH2-13
